Regulon: WRKY6 regulon
Organism: Arabidopsis thaliana
Source: ATRM (Arabidopsis Transcriptional Regulatory Map)
Regulator gene: AT1G62300, WRKY family transcription factor

Activated targets (3):
- LOX3 (AT1G17420), lipoxygenase 3: PMID 18641266
- TRX5 (AT1G45145), thioredoxin H-type 5: PMID 14976236
- PR1 (AT2G14610), pathogenesis-related protein 1: PMID 12000796

Repressed targets (3):
- WRKY6 (AT1G62300), WRKY family transcription factor: PMID 19934380, 15504732, 12000796
- PHO1 (AT3G23430), phosphate 1: PMID 19934380
- WRKY42 (AT4G04450), WRKY family transcription factor: PMID 19934380, 15504732, 12000796
